Dipyrone
Ovis aries, Comparative Toxicogenomics Database, MeSH D004177

Effects on cell and tissue processes:
- Dipyrone results in decreased carbonate dehydratase activity, in Blood (PMID 28960668)
